RHEA:28390: fructoselysine 3-epimerase

Enzyme classification: EC 5.1.3.41, fructoselysine 3-epimerase
Equation: N(6)-(D-psicosyl)-L-lysine = N(6)-(D-fructosyl)-L-lysine
Left side:
- N(6)-(D-psicosyl)-L-lysine [psicosyllysine(1+)]: CHEBI:61403; formula C12H25N2O7, charge 1; SMILES [NH3+][C@@H](CCCC[NH2+]CC(=O)[C@H](O)[C@H](O)[C@H](O)CO)C(=O)[O-]
Right side:
- N(6)-(D-fructosyl)-L-lysine [fructosyllysine(1+)]: CHEBI:61393; formula C12H25N2O7, charge 1; SMILES [NH3+][C@@H](CCCC[NH2+]CC(=O)[C@@H](O)[C@H](O)[C@H](O)CO)C(=O)[O-]
Reaction SMILES (left to right): [NH3+][C@@H](CCCC[NH2+]CC(=O)[C@H](O)[C@H](O)[C@H](O)CO)C(=O)[O-]>>[NH3+][C@@H](CCCC[NH2+]CC(=O)[C@@H](O)[C@H](O)[C@H](O)CO)C(=O)[O-]
Status: approved, chemically balanced.
Cross-references: KEGG R11720; EcoCyc RXN0-4841; MetaCyc RXN0-4841

Enzymes curated in Swiss-Prot (3 proteins, 3 organisms):
- Escherichia coli (strain K12): frlC, Fructoselysine 3-epimerase (P45541; experimental; PMID:14641112)
- Escherichia coli O157:H7: frlC, Fructoselysine 3-epimerase (Q8X840; by similarity)
- Shigella flexneri: frlC, Fructoselysine 3-epimerase (Q83JB2; by similarity)

Literature: PMID:14641112
